A biochemical reaction

## Equation
Undecaprenyl phosphate alpha-L-Ara4N + KDO2-lipid IVA <=> alpha-Kdo-(2->4)-alpha-Kdo-(2->6)-[4-P-L-Ara4N]-lipid IVA + di-trans,poly-cis-Undecaprenyl phosphate

## Compounds
- KDO2-lipid IVA (C06025, C84H154N2O37P2)
- Undecaprenyl phosphate alpha-L-Ara4N (C16157, C60H100NO7P)
- di-trans,poly-cis-Undecaprenyl phosphate (C17556, C55H91O4P)
- alpha-Kdo-(2->4)-alpha-Kdo-(2->6)-[4-P-L-Ara4N]-lipid IVA (C19883)

## Substrate-product pairs
- KDO2-lipid IVA / alpha-Kdo-(2->4)-alpha-Kdo-(2->6)-[4-P-L-Ara4N]-lipid IVA (RC00005)
- Undecaprenyl phosphate alpha-L-Ara4N / di-trans,poly-cis-Undecaprenyl phosphate (RC00005)

This reaction is 4-amino-4-deoxy-alpha-L-arabinopyranosyl ditrans,octacis-undecaprenyl phosphate:KDO2-lipid IVA 4-amino-4-deoxy-beta-L-arabinopyranosyltransferase.
KEGG reaction R09774

## Enzymes
- lipid IVA 4-amino-4-deoxy-L-arabinosyltransferase (EC 2.4.2.43)

## Orthologs
- 4-amino-4-deoxy-L-arabinose transferase (arnT, pmrK, K07264): E. coli arnT
